Candidate Homo sapiens genes, from OCR of the figure and alias matching: LMNB2, TPM2, NUDC, YWHAB, RPLP2, CCT2, ALB, RPSA, P4HB, HSP90AB1, YWHAE, PDIA3, ACTB

Caption: Functional proteins association networks identified by differential proteomic analysis and relative Venn diagrams. Interaction networks identified between under-expressed (panel a) and overexpressed (panel b) proteins in T24 cells after 3 days (72 h) of 10 µM ATRA treatment in comparison to vehicle treatment (DMSO). All the proteins identified by the proteomic analysis are reported; only the actions (lines between nodes) of the selected pathways are highlighted with the colors reported in the figure’s legend. Different colors of nodes indicate the following different functional relationships, according to STRING database and referring to Gene Ontology (GO), KEGG Pathway (hsa), and Reactome Pathways (HSA); identifier number is reported in the brackets. Nodes of multiple colors indicate belonging to multiple pathways. Venn diagrams summarize the affiliation of proteins to different molecular pathways. (a) Yellow nodes: regulation of apoptosis process (GO:0042981); red nodes: apoptosis (hsa04210); blue nodes: hippo signaling pathway (hsa04390). (b) Red nodes: metabolism of proteins (HSA-392499); blue nodes: post-translation protein modification (HSA-597592); green nodes: regulation of insulin-like growth factor (IGF) transport and uptake by insulin-like growth factor binding proteins (IGFBPs) (HSA-381426); yellow nodes: RAF/MAP kinase cascade (HSA-5673001).
Paper: Docosahexaenoic Acid Reverted the All-trans Retinoic Acid-Induced Cellular Proliferation of T24 Bladder Cancer Cell Line. Lara Costantini, et al. J Clin Med. 2020 Aug;9(8):2494. PMC7465316, F2
Pathway figure: Functional proteins association networks identified by differential proteomic analysis and relative Venn diagrams
